Possible Homo sapiens genes, matched automatically to the figure's text: MAPK8, JUN, ATM, MAPK10, PPM1D, MAPK9, TP53

Caption: Proposed model for the temporal regulation of the Wip1 promoter by the p38 MAPK-p53 and JNK-c-Jun pathways. After UV irradiation, p53 is immediately activated by various kinases and then induces the Wip1 promoter. Later, p53 is dephosphorylated or inactivated by negative regulators such as Mdm2 and Wip1, and the JNK-c-Jun pathway thus ultimately becomes the major activator of the Wip1 promoter.
Paper: Expression of a Homeostatic Regulator, Wip1 (Wild-type p53-induced Phosphatase), Is Temporally Induced by c-Jun and p53 in Response to UV Irradiation. Ji-young Song, et al. J Biol Chem. 2010 Mar 19;285(12):9067-9076. PMC2838327, FIGURE 8
Pathway figure: Proposed model for the temporal regulation of the Wip1 promoter by the p38 MAPK-p53 and JNK-c-Jun pathways
